Transport reactions in Porphyromonas gingivalis
Subsystem of Mazumdar2008 - Genome-scale metabolic network of Porphyromonas gingivalis (iVM679) (BioModels MODEL1507180038), a genome-scale metabolic model of Porphyromonas gingivalis. It holds 75 reactions.

reaction | equation | compartment | EC | gene rule | PMID
Propionate Transport | h [cytoplasm] + ppa [cytoplasm] ⇌ h [extracellular] + ppa [extracellular] | several | - | - | -
Butyrate Transport | but [cytoplasm] + h [cytoplasm] ⇌ but [extracellular] + h [extracellular] | several | - | - | -
L-aspartate reversible transport via proton symport | asp-L [extracellular] + h [extracellular] ⇌ asp-L [cytoplasm] + h [cytoplasm] | several | - | - | -
thymidine transport in via proton symport | h [extracellular] + thymd [extracellular] → h [cytoplasm] + thymd [cytoplasm] | several | - | - | -
pimelate transport via diffusion, reversible | pime [extracellular] ⇌ pime [cytoplasm] | several | - | - | -
Heme transport via ABC system | atp [cytoplasm] + h2o [cytoplasm] + pheme [extracellular] → adp [cytoplasm] + h [cytoplasm] + pheme [cytoplasm] + pi [cytoplasm] | several | 3.6.3.41 | - | -
cytidine transport in via proton symport | cytd [extracellular] + h [extracellular] → cytd [cytoplasm] + h [cytoplasm] | several | - | - | -
2-oxoglutarate reversible transport via symport | akg [extracellular] + h [extracellular] ⇌ akg [cytoplasm] + h [cytoplasm] | several | - | - | -
xanthine transport in via proton symport | h [extracellular] + xan [extracellular] → h [cytoplasm] + xan [cytoplasm] | several | - | - | -
thiamine transport via ABC system | atp [cytoplasm] + h2o [cytoplasm] + thm [extracellular] → adp [cytoplasm] + h [cytoplasm] + pi [cytoplasm] + thm [cytoplasm] | several | - | - | -
nark | no2 [cytoplasm] → no2 [extracellular] | several | - | - | -
L-methionine transport via ABC system | atp [cytoplasm] + h2o [cytoplasm] + met-L [extracellular] → adp [cytoplasm] + h [cytoplasm] + met-L [cytoplasm] + pi [cytoplasm] | several | - | - | -
o2 transport (diffusion) | o2 [extracellular] ⇌ o2 [cytoplasm] | several | - | - | -
acetaldehyde reversible transport | acald [extracellular] ⇌ acald [cytoplasm] | several | - | - | -
H2CO3 transport | h2co3 [extracellular] ⇌ h2co3 [cytoplasm] | several | - | - | -
acetoacetate transport via proton symport | acac [extracellular] + h [extracellular] ⇌ acac [cytoplasm] + h [cytoplasm] | several | - | - | -
ATP synthase (four protons for one ATP) | adp [cytoplasm] + 4 h [extracellular] + pi [cytoplasm] ⇌ atp [cytoplasm] + h2o [cytoplasm] + 3 h [cytoplasm] | several | 3.6.3.14 | - | -
uracil transport in via proton symport | h [extracellular] + ura [extracellular] → h [cytoplasm] + ura [cytoplasm] | several | - | - | -
L-serine reversible transport via proton symport | h [extracellular] + ser-L [extracellular] ⇌ h [cytoplasm] + ser-L [cytoplasm] | several | - | - | -
acetamide transport via diffusion | ad [extracellular] ⇌ ad [cytoplasm] | several | - | - | -
L-tryptophan reversible transport via proton symport | h [extracellular] + trp-L [extracellular] ⇌ h [cytoplasm] + trp-L [cytoplasm] | several | - | - | -
L-cysteine transport via ABC system | atp [cytoplasm] + cys-L [extracellular] + h2o [cytoplasm] → adp [cytoplasm] + cys-L [cytoplasm] + h [cytoplasm] + pi [cytoplasm] | several | 3.6.3.21 | - | -
adenine transport in via proton symport | ade [extracellular] + h [extracellular] → ade [cytoplasm] + h [cytoplasm] | several | - | - | -
guanosine transport in via proton symport | gsn [extracellular] + h [extracellular] → gsn [cytoplasm] + h [cytoplasm] | several | - | - | -
L-proline reversible transport via proton symport | h [extracellular] + pro-L [extracellular] ⇌ h [cytoplasm] + pro-L [cytoplasm] | several | - | - | -
proline transporter | na1 [extracellular] + pro-L [extracellular] ⇌ na1 [cytoplasm] + pro-L [cytoplasm] | several | - | - | -
sodium proton antiporter (H:NA is 1:1) | h [extracellular] + na1 [cytoplasm] ⇌ h [cytoplasm] + na1 [extracellular] | several | - | - | -
Alanine-Sodium symporter | ala-L [extracellular] + na1 [extracellular] → ala-L [cytoplasm] + na1 [cytoplasm] | several | - | - | -
nmntp | h [extracellular] + nmn [extracellular] → h [cytoplasm] + nmn [cytoplasm] | several | - | - | -
L-malate reversible transport via proton symport | h [extracellular] + mal-L [extracellular] ⇌ h [cytoplasm] + mal-L [cytoplasm] | several | - | - | -
ethanol reversible transport via proton symport | etoh [extracellular] + h [extracellular] ⇌ etoh [cytoplasm] + h [cytoplasm] | several | - | - | -
L-tyrosine reversible transport via proton symport | h [extracellular] + tyr-L [extracellular] ⇌ h [cytoplasm] + tyr-L [cytoplasm] | several | - | - | -
L-glutamate transport via proton symport, reversible | glu-L [extracellular] + h [extracellular] ⇌ glu-L [cytoplasm] + h [cytoplasm] | several | - | - | -
L-asparagine transport via ABC system | asn-L [extracellular] + atp [cytoplasm] + h2o [cytoplasm] → adp [cytoplasm] + asn-L [cytoplasm] + h [cytoplasm] + pi [cytoplasm] | several | - | - | -
deoxyuridine transport in via proton symport | duri [extracellular] + h [extracellular] → duri [cytoplasm] + h [cytoplasm] | several | - | - | -
Guanine transport | gua [extracellular] ⇌ gua [cytoplasm] | several | - | - | -
L-asparagine transport in via proton symport | asn-L [extracellular] + h [extracellular] → asn-L [cytoplasm] + h [cytoplasm] | several | - | - | -
L-glutamine transport via ABC system | atp [cytoplasm] + gln-L [extracellular] + h2o [cytoplasm] → adp [cytoplasm] + gln-L [cytoplasm] + h [cytoplasm] + pi [cytoplasm] | several | 3.6.3.21 | - | -
H2O transport via diffusion | h2o [extracellular] ⇌ h2o [cytoplasm] | several | - | - | -
D-Alanine transport via proton symport | ala-D [extracellular] + h [extracellular] → ala-D [cytoplasm] + h [cytoplasm] | several | - | - | -
L-phenylalanine reversible transport via proton symport | h [extracellular] + phe-L [extracellular] ⇌ h [cytoplasm] + phe-L [cytoplasm] | several | - | - | -
phosphate reversible transport via symport | h [extracellular] + pi [extracellular] ⇌ h [cytoplasm] + pi [cytoplasm] | several | - | - | -
L-lysine reversible transport via proton symport | h [extracellular] + lys-L [extracellular] ⇌ h [cytoplasm] + lys-L [cytoplasm] | several | - | - | -
iron (II) transport via ABC system | atp [cytoplasm] + fe2 [extracellular] + h2o [cytoplasm] → adp [cytoplasm] + fe2 [cytoplasm] + h [cytoplasm] + pi [cytoplasm] | several | - | - | -
D-glucose transport in via proton symport | glc-D [extracellular] + h [extracellular] → glc-D [cytoplasm] + h [cytoplasm] | several | - | - | -
oroatp | h [extracellular] + orot [extracellular] → h [cytoplasm] + orot [cytoplasm] | several | - | - | -
L-valine transport via ABC system | atp [cytoplasm] + h2o [cytoplasm] + val-L [extracellular] → adp [cytoplasm] + h [cytoplasm] + pi [cytoplasm] + val-L [cytoplasm] | several | - | - | -
L-threonine reversible transport via proton symport | h [extracellular] + thr-L [extracellular] ⇌ h [cytoplasm] + thr-L [cytoplasm] | several | - | - | -
deoxyadenosine transport in via proton symport | dad-2 [extracellular] + h [extracellular] → dad-2 [cytoplasm] + h [cytoplasm] | several | - | - | -
orntithine reversible transport in via proton symport | h [extracellular] + orn [extracellular] ⇌ h [cytoplasm] + orn [cytoplasm] | several | - | - | -
L-isoleucine transport via ABC system | atp [cytoplasm] + h2o [cytoplasm] + ile-L [extracellular] → adp [cytoplasm] + h [cytoplasm] + ile-L [cytoplasm] + pi [cytoplasm] | several | - | - | -
L-leucine transport via ABC system | atp [cytoplasm] + h2o [cytoplasm] + leu-L [extracellular] → adp [cytoplasm] + h [cytoplasm] + leu-L [cytoplasm] + pi [cytoplasm] | several | - | - | -
CO2 transporter via diffusion | co2 [extracellular] ⇌ co2 [cytoplasm] | several | - | - | -
D-galactose transport in via proton symport | gal [extracellular] + h [extracellular] → gal [cytoplasm] + h [cytoplasm] | several | - | - | -
formate transport via diffusion | for [extracellular] ⇌ for [cytoplasm] | several | - | - | -
ammonia reversible transport | nh4 [extracellular] ⇌ nh4 [cytoplasm] | several | - | - | -
Urea transport via facilitate diffusion | urea [extracellular] ⇌ urea [cytoplasm] | several | - | - | -
acetate reversible transport via proton symport | ac [extracellular] + h [extracellular] ⇌ ac [cytoplasm] + h [cytoplasm] | several | - | - | -
Hypoxanthine transport | hxan [extracellular] ⇌ hxan [cytoplasm] | several | - | - | -
L-alanine transport in via proton symport | ala-L [extracellular] + h [extracellular] → ala-L [cytoplasm] + h [cytoplasm] | several | - | - | -
uridine transport in via proton symport | h [extracellular] + uri [extracellular] → h [cytoplasm] + uri [cytoplasm] | several | - | - | -
L-arganine reversible transport via proton symport | arg-L [extracellular] + h [extracellular] ⇌ arg-L [cytoplasm] + h [cytoplasm] | several | - | - | -
L-histidine transport via ABC system | atp [cytoplasm] + h2o [cytoplasm] + his-L [extracellular] → adp [cytoplasm] + h [cytoplasm] + his-L [cytoplasm] + pi [cytoplasm] | several | 3.6.3.21 | - | -
L-proline transport via ABC system | atp [cytoplasm] + h2o [cytoplasm] + pro-L [extracellular] → adp [cytoplasm] + h [cytoplasm] + pi [cytoplasm] + pro-L [cytoplasm] | several | - | - | -
adenosine transport in via proton symport | adn [extracellular] + h [extracellular] → adn [cytoplasm] + h [cytoplasm] | several | - | - | -
pyruvate reversible transport via proton symport | h [extracellular] + pyr [extracellular] ⇌ h [cytoplasm] + pyr [cytoplasm] | several | - | - | -
glycine transport in via proton symport | gly [extracellular] + h [extracellular] → gly [cytoplasm] + h [cytoplasm] | several | - | - | -
MMERCAPT | ch4s [cytoplasm] ⇌ ch4s [extracellular] | several | - | - | -
nitrate transport in via proton symport | h [extracellular] + no3 [extracellular] → h [cytoplasm] + no3 [cytoplasm] | several | - | - | -
nitrate transport out via proton antiport | h [extracellular] + no3 [cytoplasm] → h [cytoplasm] + no3 [extracellular] | several | - | - | -
succinate transport via proton symport | h [extracellular] + succ [extracellular] ⇌ h [cytoplasm] + succ [cytoplasm] | several | - | - | -
succinate:fumarate antiporter | fum [extracellular] + succ [cytoplasm] ⇌ fum [cytoplasm] + succ [extracellular] | several | - | - | -
fumarate transport out via proton antiport | fum [cytoplasm] + h [extracellular] → fum [extracellular] + h [cytoplasm] | several | - | - | -
hyda | h2 [extracellular] + 2 h [cytoplasm] + mqn6 [cytoplasm] → 2 h [extracellular] + mql6 [cytoplasm] | several | - | - | -
Cytochrome bc1 complex (complex III) | 2 ficytcc553 [cytoplasm] + 2 h [cytoplasm] + mql6 [cytoplasm] → 2 focytcc553 [cytoplasm] + 4 h [extracellular] + mqn6 [cytoplasm] | several | - | - | -